(5Z,8Z,11Z,14Z)-eicosatetraenedioate (cpd40782) in ModelSEED biochemistry

formula C20H28O4, charge -2; SMILES O=C([O-])CCC/C=C\C/C=C\C/C=C\C/C=C\CCCCC(=O)[O-]; InChIKey BGOJKUCHTMYINI-DTLRTWKJSA-L

Synonyms: (5Z,8Z,11Z,14Z)-eicosa-5,8,11,14-tetraenedioate; (5Z,8Z,11Z,14Z)-icosa-5,8,11,14-tetraenedioate; 1,20-C20:4(omega-6)-DCA(2-); 20-carboxy arachidonic acid; 20-carboxyarachidonate

MetaCyc CPD-24739; ChEBI 76647

Formed in:
- O2 + 20-oxo-(5Z,8Z,11Z,14Z)-eicosatetraenoate + reduced [NADPH--hemoprotein reductase] <=> H2O + 2 H+ + (5Z,8Z,11Z,14Z)-eicosatetraenedioate + oxidized [NADPH--hemoprotein reductase] (rxn51060)
- H2O + NAD + 20-oxo-(5Z,8Z,11Z,14Z)-eicosatetraenoate => NADH + 2 H+ + (5Z,8Z,11Z,14Z)-eicosatetraenedioate (rxn51068)